MNXR108013: reaction in the MetaNetX namespace

Reaction: Reduced acceptor + uroporphyrin III = uroporphyrinogen III + Acceptor
Not balanced or not checked.

The same reaction in each source database:
- KEGG R03195: Uroporphyrinogen III + Acceptor <=> Uroporphyrin III + 6 H+ + Reduced acceptor
